leptocarpin
Homo sapiens, Comparative Toxicogenomics Database, MeSH C093534

Leptocarpin results in increased activity of protein:
- CASP3 (PMID 26562779)

Interactions in context:
- leptocarpin inhibits the reaction [TNF protein results in increased activity of RELA protein] (PMID 26562779)

Effects on cell and tissue processes:
- leptocarpin results in increased apoptotic process, in HT29 Cells (PMID 26562779)
- leptocarpin results in increased apoptotic process, in MCF-7 Cells (PMID 26562779)
- leptocarpin results in increased apoptotic process, in Prostate, Cell Line, Tumor (PMID 26562779)
- leptocarpin results in increased apoptotic process, in Breast, Cell Line, Tumor (PMID 26562779)
- leptocarpin results in decreased cell population proliferation, in HT29 Cells (PMID 26562779)
- leptocarpin results in decreased cell population proliferation, in MCF-7 Cells (PMID 26562779)
- leptocarpin results in decreased cell population proliferation, in Prostate, Cell Line, Tumor (PMID 26562779)
- leptocarpin results in decreased cell population proliferation, in Breast, Cell Line, Tumor (PMID 26562779)
